Pathway figure: Chemoautotroph Ca
Paper: Chemosynthetic symbiont with a drastically reduced genome serves as primary energy storage in the marine flatworm Paracatenula. Oliver Jäckle, et al. Proc Natl Acad Sci U S A. 2019 Apr 23;116(17):8505-8514. PMC6486704, F2
Automatic matches of the figure's words to Homo sapiens gene names (unchecked): NONO, NDP, TST, GNS

Caption: The chemoautotroph Ca. R. santandreae expresses a versatile metabolism. Metabolic reconstruction of Ca. R. santandreae, pathways, or enzymes are colored by expression levels in the transcriptome (mean of three samples). Only the highest 10% of expressed genes were colored relative to DNA gyrase A (gyrA) mean expression. Expressed proteins detected in the proteome samples are indicated. Not all genes of certain pathways were transcribed, and not all transcribed genes were found in the proteomes (Dataset S1 B–E). Dotted arrows correspond to indirect synthesis of metabolites. Apr, sulfite reductase; bc1, cytochrome C oxidase type bc1; Cyt. a3, cytochrome c oxidase type a3; Cyt. C, cytochrome c; FccAB, flavocytochrome c sulfide dehydrogenase; Mce, mammalian cell entry proteins Mla; NDH, NADH-quinone oxidoreductase/dehydrogenase; PckG, phosphoenolpyruvate carboxykinase; PDH, pyruvate dehydrogenase complex; Pst, high-affinity phosphate transporter; Sat, ATP sulfurylase; SDH, succinate dehydrogenase; Sec, secretion pathway; Tat, twin-arginine translocation; TPP, trehalose-P phosphatase; TPS, trehalose-P-synthase; TST, thiosulfate sulfur transferase (rhodanese).
